Reaction: 16-sinapoyloxypalmitic acid (MNXM114582) + CoA (MNXM727276) = H(+) (MNXM1) + 16-hydroxyhexadecanoate (MNXM2459) + (E)-sinapoyl-CoA (MNXM953)
Mass and charge balanced.
Compounds:
- 16-sinapoyloxypalmitic acid (MNXM114582; chebi:145764), C27H42O7, charge 0, SMILES COC1=CC(/C=C/C(=O)OCCCCCCCCCCCCCCCC(=O)O)=CC(OC)=C1O
- CoA (MNXM727276; chebi:57287), C21H32N7O16P3S, charge -4, SMILES CC(C)(COP(=O)([O-])OP(=O)([O-])OC[C@H]1O[C@@H](N2C=NC3=C2N=CN=C3N)[C@H](O)[C@@H]1OP(=O)([O-])[O-])[C@@H](O)C(=O)NCCC(=O)NCCS
- H(+) (MNXM1; mnx:PROTON), H, charge 1, SMILES [H+]
- 16-hydroxyhexadecanoate (MNXM2459; chebi:55329), C16H31O3, charge -1, SMILES O=C([O-])CCCCCCCCCCCCCCCO
- (E)-sinapoyl-CoA (MNXM953; chebi:57393), C32H42N7O20P3S, charge -4, SMILES COC1=CC(/C=C/C(=O)SCCNC(=O)CCNC(=O)[C@H](O)C(C)(C)COP(=O)([O-])OP(=O)([O-])OC[C@H]2O[C@@H](N3C=NC4=C3N=CN=C4N)[C@H](O)[C@@H]2OP(=O)([O-])[O-])=CC(OC)=C1O

The same reaction in each source database:
- MetaCyc: sinapoyl-CoA + 16-hydroxypalmitate = coenzyme A + 16-sinapoyloxypalmitate
- ModelSEED: Sinapoyl-CoA + 16-Hydroxypalmitate = CoA + (E)-16-(3-(4-hydroxy-3,5-dimethoxyphenyl)acryloyloxy)hexadecanoic acid

Names: omega-hydroxypalmitate O-feruloyl transferase
EC numbers: 2.3.1.188 (omega-hydroxypalmitate O-feruloyl transferase)
Source identifiers: MetaCyc RXN-13728, ModelSEED rxn43276
MetaNetX MNXR118270
